ModelSEED model template for human. Each reaction is followed by the functional roles that bring it into a model.

NADPH + O2 + H+ + Palmitate => H2O + NADP + 16-Hydroxypalmitate (rxn16289; gapfilling)
Feruloyl-CoA + 16-Hydroxypalmitate => CoA + 16-Feruloyloxypalmitate (rxn15971; gapfilling)
NADPH + O2 + H+ + Oleate => H2O + NADP + 18-Hydroxyoleate (rxn16290; gapfilling)
18-Hydroxyoleate => 2 H+ + 18-Oxooleate (rxn16293; gapfilling)
18-Oxooleate => Octadec-9-ene-1,18-dioic-acid (rxn16296; gapfilling)
NADPH + O2 + H+ + Docosanoate => H2O + NADP + 22-Hydroxydocosanoate (rxn16292; gapfilling)
22-Hydroxydocosanoate => 2 H+ + 22-Oxo-docosanoate (rxn16294; gapfilling)
22-Oxo-docosanoate => Docosanedioate (rxn16297; gapfilling)
Oleate + Lipid hydroperoxide => Alcohol + cis-9,10-Epoxystearic acid (rxn16302; gapfilling)
NADPH + O2 + H+ + cis-9,10-Epoxystearic acid => H2O + NADP + 9,10-Epoxy-18-hydroxystearate (rxn16291; gapfilling)
H2O + 9,10-Epoxy-18-hydroxystearate <=> 9,10,18-Trihydroxystearate (rxn16304; gapfilling)
Long-chain aldehyde <=> CO + RH (rxn16308; gapfilling)
RH <=> Secondary alcohol (rxn16309; gapfilling)
Secondary alcohol => 2 H+ + Ketone (rxn16310; gapfilling)
Ketone <=> Diketone (rxn16311; gapfilling)
2 NADPH + 2 H+ + Long-chain acyl-CoA <=> 2 NADP + CoA + 1-Alcohol (rxn16312; gapfilling)
Long-chain acyl-CoA <=> Wax ester (rxn16316; gapfilling)
16-Hydroxypalmitate => 2 H+ + 16-Oxo-palmitate (rxn16286; gapfilling)
16-Oxo-palmitate => Hexadecanedioate (rxn16295; gapfilling)
NADPH + O2 + H+ + 16-Hydroxypalmitate => H2O + NADP + 10,16-Dihydroxyhexadecanoic acid (rxn16298; gapfilling)
NADPH + O2 + H+ + 9,10-Dihydroxystearate => H2O + NADP + 9,10,18-Trihydroxystearate (rxn16299; gapfilling)
NADPH + O2 + H+ + 9,10-Dihydroxystearic acid => H2O + NADP + 9,10,18-Trihydroxystearate (rxn16300; gapfilling)
NADPH + O2 + H+ + (9S,10S)-9,10-Dihydroxyoctadecanoate => H2O + NADP + 9,10,18-Trihydroxystearate (rxn16301; gapfilling)
Lipid hydroperoxide + 18-Hydroxyoleate => Alcohol + 9,10-Epoxy-18-hydroxystearate (rxn16303; gapfilling)
H2O + cis-9,10-Epoxystearic acid <=> 9,10-Dihydroxystearate (rxn16305; gapfilling)
H2O + cis-9,10-Epoxystearic acid <=> 9,10-Dihydroxystearic acid (rxn16306; gapfilling)
H2O + cis-9,10-Epoxystearic acid <=> (9S,10S)-9,10-Dihydroxyoctadecanoate (rxn16307; gapfilling)

The pathway above is Cutin, suberine and wax biosynthesis.